Kinase: LRRK1 (leucine rich repeat kinase 1)
Species: Homo sapiens
Database: PhosphoSitePlus kinase-substrate dataset
Notation: residue and position, then seven residues on each side, with modifiable residues in lower case

Substrates (4):
- NDEL1 (nudE neurodevelopment protein 1 like 1): S155 ERNAFLEsELDEKEs in NUDE_C (in vivo and in vitro); S166 EKEsLLVsVQRLKDE in NUDE_C (in vitro); S213 MDsAVQAsLsLPAtP in NUDE_C (in vitro); S162 sELDEKEsLLVsVQR in NUDE_C (in vitro); T132 LERAKRAtIVsLEDF (in vitro); S95 AQSYKQVsVLEDDLS (in vitro)
- CDK5RAP2 (CDK5 regulatory subunit associated protein 2): T102 PTEHIYKtNIELKVE in Cnn_1N (in vitro); S140 SLAEAGGsEIQRVKE (in vitro)
- CLIP1 (CAP-Gly domain containing linker protein 1): T36 VVAPVEKtISSEKAS (in vivo and in vitro); S1225 ASAKSLHsVVQTLES (in vivo and in vitro); T191 PISNLTKtASEsISN (in vivo and in vitro); T13 PSGLKAPtKILKPGS (in vivo and in vitro); S1318 DDLNNYDsDDQEKQS (in vivo and in vitro); T1384 EMFGHWAtNCNDDET in CLIP1_ZNF (in vivo and in vitro); T1099 NKSKELLtVENQKME (in vivo and in vitro); T459 KGDLEVAtVSEkSRI (in vivo and in vitro); S1190 ASLQKsIsITSALLT (in vivo and in vitro); S1188 EKASLQKsIsITSAL (in vivo and in vitro); T27 STALKTPtAVVAPVE (in vivo and in vitro)
- RAB7A (RAB7A, member RAS oncogene family): S72 AGQERFQsLGVAFYR in Ras (in vivo and in vitro)
